Potassium channel complex (KCNA1, KCNA4)
Bos taurus, CORUM

Voltage-dependent Shaker-related (Kv1) K+ channels are composed of transmembrane alpha subunits and peripheral Kv beta proteins. Subunits comprising a number of neuronal K+ channels from bovine brain cortex were deduced by immunoprecipitation and Western blotting, using antibodies specific for Kv1.X and Kv beta subtypes. Only a subset of the theoretically possible oligomers was detected, showing that the synthesis and/or assembly of these multisubunit K+ proteins is controlled to yield a limited variety of K+channels. Several subpopulations were identified. Kv1.1 subunits were coprecipitated with Kv1.4, showing that the Kv1.4 and Kv1.1 subunits must be complexed together.

Synonyms: Kv1.1-Kv1.4 complex
Functions: potassium channel activity; potassium channel complex; potassium ion transmembrane transport; voltage-gated potassium channel complex
Cell line: bovine brain cortex
Purification: coimmunoprecipitation
Reference: PMID 9204863

Subunits (2):
- KCNA1 (potassium voltage-gated channel subfamily A member 1): Potassium voltage-gated channel subfamily A member 1
- KCNA4 (potassium voltage-gated channel subfamily A member 4): Potassium voltage-gated channel subfamily A member 4
